A KEGG ortholog group

## Reactions catalysed
  S,S-Dimethyl-beta-propiothetin + Tetrahydrofolate <=> 3-(Methylthio)propanoate + 5-Methyltetrahydrofolate (R10333)

## Pathways
  Sulfur metabolism (map00920)
  Metabolic pathways (map01100)
  Microbial metabolism in diverse environments (map01120)

## Modules
  Dimethylsulfoniopropionate (DMSP) degradation, demethylation pathway, DMSP => methanethiol (M00990)

## Functional classification
  Enzymes > 2. Transferases > 2.1  Transferring one-carbon groups > 2.1.1  Methyltransferases > 2.1.1.269  this ortholog

The ortholog described above: dimethylsulfoniopropionate demethylase
KEGG ortholog K17486
Symbol: dmdA
EC: 2.1.1.269

## Cross-references
  RN: R10333

## References
  Schuller DJ et al. Structures of dimethylsulfoniopropionate-dependent demethylase from the marine organism Pelagabacter ubique. Protein Sci 21:289-98 (2012) doi:10.1002/pro.2015
